Ortholog: DNA-directed RNA polymerase subunit B'
KEGG ortholog K03044
Symbol: rpoB1
EC: 2.7.7.6

[Pathways]
  RNA polymerase (map03020)

[Functional classification]
  KEGG Orthology (KO) > Brite Hierarchies > Protein families: genetic information processing > Transcription machinery
  Enzymes > 2. Transferases > 2.7  Transferring phosphorus-containing groups > 2.7.7  Nucleotidyltransferases > 2.7.7.6  DNA-directed RNA polymerase
  Transcription machinery > Prokaryotic type > Archaeal type > RNA polymerase > Core subunits
  RNA polymerases [br01611.html] > RNA polymerases in prokaryotes and eukaryotes

[Cross-references]
  COG: COG0085
  GO: 0003899

[References]
  Hirata A and Murakami KS. Archaeal RNA polymerase. Curr Opin Struct Biol 19:724-31 (2009) PMID:19880312
  Leffers H et al. Sequence, organization, transcription and evolution of RNA polymerase subunit genes from the archaebacterial extreme halophiles Halobacterium halobium and  Halococcus morrhuae. J Mol Biol 206:1-17 (1989) PMID:2495365
